Causal activity model. Organism: Homo sapiens.

1. serotonin-gated monoatomic cation channel activity, enabled by HTR3C [direct assay: PMID 17392525]
   occurs in: plasma membrane [PMID 17392525]
   part of: serotonin-gated cation-selective signaling pathway [PMID 17392525]
   small-molecule activator (+): serotonin(1+)

Gene products: HTR3C

Model: HTR3C is a serotonin-activated cation-selective channel (Human).